Putative mechanism of necroptosis and relative inflammatory responses during the development of CCI
Silencing of A20 Aggravates Neuronal Death and Inflammation After Traumatic Brain Injury: A Potential Trigger of Necroptosis. Zhongyuan Bao, et al. Front Mol Neurosci. 2019;12:222. PMC6761256, F10

Putative mechanism of necroptosis and relative inflammatory responses during the development of CCI. In the CCI model, CCI stimulates TNF-α production and TNFR1 signaling, and activation of the downstream RIP1/RIP3-MLKL signaling pathway, which triggers necroptotic death and release of HMGB1 from the nucleus to the cytoplasm, further contributing to additional inflammatory factors. Nec-1 and Melatonin administration decreased necroptosis and extracellular HMGB1 levels, which decreased inflammation induced by RAGE expression and the detrimental effect of HMGB1 signaling in CCI. Thus, Nec-1 and melatonin inhibit the inflammatory responses and downstream NF-κB, NLRP3, IL-6 and IL-1β, contributing to neuroprotection. A20 also plays a role in this process and deficient expression of A20 could aggravate CCI-induced necroptosis. In addition, silencing A20 could impair the anti-necroptotic effect of Nec-1 and melatonin.

Candidate Homo sapiens genes, from OCR of the figure and alias matching: HMGB1, MLKL, NLRP3, IL1B, TNFAIP3
